L-lysine biosynthesis via DAP pathway in Corynebacterium melassecola

Class: Amino-acid biosynthesis

Sub-pathway: (S)-tetrahydrodipicolinate from L-aspartate
Step 2 of 4: Aspartate-semialdehyde dehydrogenase, gene asd, UniProt P0C1D9, EC 1.2.1.11
  L-aspartate 4-semialdehyde + phosphate + NADP(+) = 4-phospho-L-aspartate + NADPH + H(+) [RHEA:24284]
  Function: Catalyzes the NADPH-dependent formation of L-aspartate-semialdehyde (L-ASA) by the reductive dephosphorylation of L-aspartyl-4-phosphate.
  Evidence for the pathway: by sequence model
